septin 14
KEGG ortholog K16941
Symbol: SEPT14

## Genes in model organisms
* Homo sapiens (human): SEPTIN14
* Rattus norvegicus (rat): Septin14
